Organism: Saccharomyces cerevisiae (strain ATCC 204508 / S288c) (Baker's yeast)

Sub-pathway: FAD from FMN
Step 1 of 1: FAD synthase, gene FAD1 (YDL045C), UniProt P38913, EC 2.7.7.2
  FMN + ATP + H(+) => FAD + diphosphate [RHEA:17237] PMID:7799934
  Cofactors: Mg(2+)
  Location: Cytoplasm, cytosol. Mitochondrion. Nucleus
  Function: Catalyzes the adenylation of flavin mononucleotide (FMN) to form flavin adenine dinucleotide (FAD) coenzyme.
  Evidence for the pathway: experimental (PMID:7799934)

Pathway: FAD biosynthesis (cofactor biosynthesis) in Saccharomyces cerevisiae (strain ATCC 204508 / S288c) (Baker's yeast).
